timosaponin B-II
Mus musculus, Comparative Toxicogenomics Database, MeSH C523027

Timosaponin B-II results in increased expression of mRNA:
- Gclc, Hmox1, Nfe2l2 (PMID 39862944)

Timosaponin B-II results in decreased expression of mRNA:
- Keap1 (PMID 39862944)

Timosaponin B-II results in decreased expression of protein:
- Keap1 (PMID 39862944)

Timosaponin B-II results in increased expression of protein:
- Nfe2l2 (PMID 39862944)

Interactions in context:
- timosaponin B-II inhibits the reaction [Ethanol results in decreased expression of GCLC mRNA] (PMID 39862944)
- timosaponin B-II inhibits the reaction [Ethanol results in decreased expression of GCLC protein] (PMID 39862944)
- timosaponin B-II inhibits the reaction [Ethanol results in increased expression of GPT protein] (PMID 39862944)
- timosaponin B-II inhibits the reaction [Ethanol results in decreased expression of HMOX1 mRNA] (PMID 39862944)
- timosaponin B-II inhibits the reaction [Lipopolysaccharides results in increased expression of and results in increased secretion of IL1B protein] (PMID 26540118)
- timosaponin B-II inhibits the reaction [Lipopolysaccharides results in increased expression of and results in increased secretion of IL6 protein] (PMID 26540118)
- timosaponin B-II inhibits the reaction [Ethanol results in increased expression of KEAP1 mRNA] (PMID 39862944)
- timosaponin B-II inhibits the reaction [Ethanol results in increased expression of KEAP1 protein] (PMID 39862944)
- timosaponin B-II inhibits the reaction [Lipopolysaccharides results in increased expression of MYD88 protein] (PMID 26540118)
- timosaponin B-II inhibits the reaction [Ethanol results in decreased expression of NFE2L2 mRNA] (PMID 39862944)
- timosaponin B-II inhibits the reaction [Ethanol results in decreased expression of NFE2L2 protein] (PMID 39862944)
- timosaponin B-II inhibits the reaction [Lipopolysaccharides results in increased phosphorylation of NFKBIA protein] (PMID 26540118)
- timosaponin B-II inhibits the reaction [Ethanol results in decreased expression of NQO1 mRNA] (PMID 39862944)
- timosaponin B-II inhibits the reaction [Ethanol results in decreased expression of NQO1 protein] (PMID 39862944)
- timosaponin B-II inhibits the reaction [Lipopolysaccharides results in increased phosphorylation of RELA protein] (PMID 26540118)
- timosaponin B-II inhibits the reaction [Lipopolysaccharides results in increased expression of TLR2 protein] (PMID 26540118)
- timosaponin B-II inhibits the reaction [Lipopolysaccharides results in increased expression of TLR4 protein] (PMID 26540118)
- timosaponin B-II inhibits the reaction [Lipopolysaccharides results in increased expression of and results in increased secretion of TNF protein] (PMID 26540118)

Effects on cell and tissue processes:
- timosaponin B-II inhibits the reaction [Ethanol results in decreased cellular metabolic process], in Hepatocytes, Cell Line, Transformed (PMID 39862944)
- timosaponin B-II inhibits the reaction [[Ethanol affects cholesterol metabolic process] which results in increased abundance of Cholesterol], in Serum (PMID 39862944)
- timosaponin B-II inhibits the reaction [[Ethanol affects cholesterol metabolic process] which results in increased abundance of Cholesterol], in Liver (PMID 39862944)
- timosaponin B-II inhibits the reaction [Ethanol results in increased detection of oxidative stress], in Hepatocytes, Cell Line, Transformed (PMID 39862944)
- timosaponin B-II inhibits the reaction [[Ethanol results in increased detection of oxidative stress] which results in decreased abundance of Glutathione], in Liver (PMID 39862944)
- timosaponin B-II inhibits the reaction [[Ethanol results in increased detection of oxidative stress] which results in decreased abundance of Glutathione], in Serum (PMID 39862944)
- timosaponin B-II inhibits the reaction [[Ethanol results in increased detection of oxidative stress] which results in decreased abundance of Glutathione], in Hepatocytes, Cell Line, Transformed (PMID 39862944)
- timosaponin B-II inhibits the reaction [[Ethanol results in increased detection of oxidative stress] which results in increased abundance of Malondialdehyde], in Liver (PMID 39862944)
- timosaponin B-II inhibits the reaction [[Ethanol results in increased detection of oxidative stress] which results in increased abundance of Malondialdehyde], in Serum (PMID 39862944)
- timosaponin B-II inhibits the reaction [[Ethanol results in increased detection of oxidative stress] which results in increased abundance of Malondialdehyde], in Hepatocytes, Cell Line, Transformed (PMID 39862944)
- timosaponin B-II inhibits the reaction [[Ethanol results in increased detection of oxidative stress] which results in increased abundance of Reactive Oxygen Species], in Liver (PMID 39862944)
- timosaponin B-II inhibits the reaction [[Ethanol results in increased detection of oxidative stress] which results in increased abundance of Reactive Oxygen Species], in Hepatocytes, Cell Line, Transformed (PMID 39862944)
- timosaponin B-II inhibits the reaction [Lipopolysaccharides results in increased leukocyte migration involved in inflammatory response], in Lung (PMID 26540118)
- timosaponin B-II inhibits the reaction [Ethanol results in increased lipid droplet formation], in Liver (PMID 39862944)
- timosaponin B-II inhibits the reaction [Lipopolysaccharides results in increased positive regulation of inflammatory response], in Lung (PMID 26540118)
- timosaponin B-II inhibits the reaction [[Ethanol affects triglyceride metabolic process] which results in increased abundance of Triglycerides], in Serum (PMID 39862944)
- timosaponin B-II inhibits the reaction [[Ethanol affects triglyceride metabolic process] which results in increased abundance of Triglycerides], in Liver (PMID 39862944)
